1-(6-((3-methoxyestra-1,3,5(10)-trien-17-yl)amino)hexyl)-1H-pyrrole-2,5-dione
organism not stated, Comparative Toxicogenomics Database, MeSH C060229

Interactions in context:
- 1-(6-((3-methoxyestra-1,3,5(10)-trien-17-yl)amino)hexyl)-1H-pyrrole-2,5-dione results in decreased activity of [OXT protein binds to and results in increased activity of OXTR protein] (PMID 12955084)

Effects on cell and tissue processes:
- 1-(6-((3-methoxyestra-1,3,5(10)-trien-17-yl)amino)hexyl)-1H-pyrrole-2,5-dione inhibits the reaction [[OXT protein binds to and results in increased activity of OXTR protein] which results in decreased cell population proliferation], in HEK293 Cells (PMID 12955084)
